1-ACYL-2-S-12-HYDROXYOLEOYL-SN-GLYCE (cpd21765) in ModelSEED biochemistry

formula C27H51NO9PR, charge 0; SMILES *C(=O)OC[C@H](COP(=O)([O-])OCC[N+](C)(C)C)OC(=O)CCCCCCC/C=C\C[C@H](O)CCCCCC

Synonyms: 1-acyl-2-[(R)-12-hydroxyoleoyl]-sn-glycero-3-phosphocholine; CPD-18171; a 1-acyl-2-[(R)-12-hydroxyoleoyl]-sn-glycero-3-phosphocholine; a 1-acyl-2-ricinoleoyl-sn-glycero-3-phosphocholine

MetaCyc 1-ACYL-2-S-12-HYDROXYOLEOYL-SN-GLYCE, CPD-18171; ChEBI 86048

Formed in:
- NADH + O2 + H+ + 1-ACYL-2-OLEOYL-SN-GLYCERO-3-PHOSPHOCHOL <=> H2O + NAD + 1-ACYL-2-S-12-HYDROXYOLEOYL-SN-GLYCE (rxn20575, EC 1.14.13.26)
- 2-Lysophosphatidylcholines + 12-hydroxy-9-octadecenoyl-CoA <=> CoA + 1-ACYL-2-S-12-HYDROXYOLEOYL-SN-GLYCE (rxn40704, EC 2.3.1.23)
- O2 + 2 H+ + 1-ACYL-2-OLEOYL-SN-GLYCERO-3-PHOSPHOCHOL + 2 FERROCYTOCHROME-B5 <=> H2O + 1-ACYL-2-S-12-HYDROXYOLEOYL-SN-GLYCE + 2 FERRICYTOCHROME-B5 (rxn44138)
- O2 + 2 H+ + 1-ACYL-2-OLEOYL-SN-GLYCERO-3-PHOSPHOCHOL + 2 Fe(II)-[cytochrome b5] <=> H2O + 1-ACYL-2-S-12-HYDROXYOLEOYL-SN-GLYCE + 2 Fe(III)-[cytochrome b5] (rxn52265)